MetaCyc pathway: phycocyanobilin biosynthesis

4 reactions in ModelSEED biochemistry, ordered through shared intermediates.

1. rxn17230 | (3Z)-phycocyanobilin:ferredoxin oxidoreductase | (3Z)-Phycocyanobilin + Oxidized-ferredoxins <=> 4 H+ + Biliverdin + Reduced-ferredoxins | EC 1.3.7.5
2. rxn42901 | unnamed reaction | 3 O2 + Heme + 9 H+ + 6 Reduced-ferredoxins <=> 3 H2O + CO + Biliverdin + Fe+2 + 6 Oxidized-ferredoxins | EC 1.14.15.20
3. rxn46161 | unnamed reaction | (3Z)-Phycocyanobilin + 4 Oxidized-ferredoxins <=> 4 H+ + Biliverdin + 4 Reduced-ferredoxins | EC 1.3.7.5
4. rxn46230 | unnamed reaction | (3Z)-Phycocyanobilin <=> (2R,3E)-phycocyanobilin | dG'0 0.0 +/- 0.0 kcal/mol (eQuilibrator)

Classes: Cofactor, Prosthetic Group, Electron Carrier, and Vitamin Biosynthesis

Contained in: phycoviolobilin biosynthesis

Contains: heme degradation II